1,3,8-trihydroxy-6-hydroxymethylanthraquinone
Homo sapiens, Comparative Toxicogenomics Database, MeSH C053854

Interactions in context:
- CYP2C19 protein results in increased chemical synthesis of 1,3,8-trihydroxy-6-hydroxymethylanthraquinone (PMID 27989148)
- CYP3A4 protein results in increased chemical synthesis of 1,3,8-trihydroxy-6-hydroxymethylanthraquinone (PMID 27989148)

Effects on cell and tissue processes:
- 1,3,8-trihydroxy-6-hydroxymethylanthraquinone affects cellular metabolic process, in Liver, Epithelial Cells, Cell Line, Transformed (PMID 34492313)
